Nicotinamide Phosphoribosyltransferase in Human Diseases
Nicotinamide Phosphoribosyltransferase in Human Diseases. Li Qin Zhang, et al. J Bioanal Biomed. 2011 Jan 7;3:013-025. PMC3227030, F1

Nicotinamide, either derived from the degradation of NAD+ by NAD+ consuming enzymes or provided in the diet, is condensed with 5-phosphoribosyl-1-pyrophosphate to yield nicotinamide mononucleotide under the catalysis of nicotinamide phosphoribosyltransferase. Nicotinamide mononucleotide is then adenylylated to form NAD+, by Nicotinamide mononucleotide adenylyltransferase. NAD+ and NADH can be interconverted by a reduction and an oxidation reaction, respectively.
